Reduction of cytosolic ribonucleoside 5'-diphosphates to deoxyribonucleoside 5'-diphosphates by ribonucleotide reductase and thioredoxin
Signed pathway graph from Reactome. Organism: Homo sapiens.
Genes (1): TXN

- H+ activates or gives rise to (+) TXN; TPN
- TPNH activates or gives rise to (+) TXN; TPN
- TXN activates or gives rise to (+) TXN; TPN
- thioredoxin reductase holoenzyme activates or gives rise to (+) TPN